Organism: Rattus norvegicus
Source: CORUM 5.0

Subunits:
- Dlg4
- Grin1
- Ntrk2
- Plcg1
- Shc1

Complex: Dlg4-Grin1-Ntrk2-Plcg1-Shc1 complex